# RYR2 homotetramer

Organism: Homo sapiens
Source: CORUM
Cell line: HEK293 cells
Purification: cross-linking study
Reference: PMID 23943880

The ryanodine receptor (RyR) is an ion channel composed of four identical subunits mediating calcium efflux from the endo/sarcoplasmic reticulum of excitable and non-excitable cells. N-terminus interactions mediating tetramer assembly are involved in RyR channel closure, identifying a crucial role for this structural association in the dynamic regulation of intracellular Ca2+ release.

Subunits (1):
- RYR2 (ryanodine receptor 2): Ryanodine receptor 2; 4 copies

Functions: ryanodine-sensitive calcium-release channel activity; calcium ion transport; intracellular calcium ion homeostasis; calcium-mediated signaling
Drugs: Hydralazine reduced sarcoplasmic reticulum Ca2+ leak and improved Ca2+ cycling and contractility. Whereas hydralazine alone reduced RyR2 leak, when combined with NTG (or ISDN), down-regulation of the Ca2+-induced Ca2+ release (via inhibition of ICa) would oppose the effect of hydralazine, thereby leading to a reduced Ca2+ transient amplitude (PMID: 23319593).
